TMCO5A (Homo sapiens): relations recorded in Comparative Toxicogenomics Database
This database curates links between chemicals and genes. Its gene-to-gene pairs are inferred by rule, often only because both genes are linked to the same chemical, so the cited papers may not show a direct effect.

TMCO5A is affected by 2-palmitoylglycerol [PMID 37199045]; CGP 52608 [PMID 28238834]; aflatoxin B1 [PMID 27153756]; benzo[a]pyrene [PMID 27901495]; bisphenol A [PMID 31601247]; caffeine [PMID 35688186]; kojic acid [PMID 16595896]; propanal [PMID 26079696].
TMCO5A is in a complex with RORA.